The Short Chain Fatty Acid Uptake (AtoE) Family (TC 2.A.73)

Transporter Classification Database family. Class 2: Electrochemical Potential-driven Transporters; subclass 2.A: Porters (uniporters, symporters, antiporters). 3 transport systems.

2.A.73.1.1  Short chain fatty acid uptake permease, AtoEBacteriaAtoE of E. coli (P76460)
  Substrates: butyrate, valeric acid, short-chain fatty acid
  Protein: atoE (P76460) - Putative short-chain fatty acid transporter - Escherichia coli (strain K12) - 11 TMS - Cell inner membrane / Multi-pass membrane protein
  PMIDs: 9097040, 9278503, 16738553, 15919996
  Pfam: PF02667

2.A.73.1.2  Putative short chain fatty acid (SCFA) transporter of 464 aas and 12 TMSs.
  Example: Archaea Euryarchaeota SCFA transporter of Natronococcus occultus
  Substrates: short-chain fatty acid
  Protein: L0K200 - Short chain fatty acids transporter - Natronococcus occultus SP4 - 12 TMS

2.A.73.1.3  Putative SCFA transporter of 471 aas
  Example: Archaea Euryarchaeota SCFA transporter of Halopiger xanaduensis
  Substrates: short-chain fatty acid
  Protein: F8D4C5 - Short chain fatty acid transporter - Halopiger xanaduensis (strain DSM 18323 / JCM 14033 / SH-6) - 13 TMS